2-methylisoborneol biosynthesis

Organisms with evidence: Streptomyces coelicolor A3(2), Pseudanabaena limnetica str. Castaic Lake
Source: MetaCyc
The source copy stores no step order; order and directions below are inferred from shared metabolites.

Reaction steps:
1. S-adenosyl-L-methionine + geranyl diphosphate => S-adenosyl-L-homocysteine + (E)-2-methylgeranyl diphosphate + H+ (EC 2.1.1.255; RXN-12975)
   enzyme: geranyl diphosphate 2-C-methyltransferase [Streptomyces coelicolor], encoded by SCO7701; cofactors: Mg2+
   enzyme: geranyl diphosphate 2-C-methyltransferase [Pseudanabaena limnetica], encoded by HQ630882 (E9NH27)
2. (E)-2-methylgeranyl diphosphate + H2O => 2-methylisoborneol + diphosphate (EC 4.2.3.118; RXN-12976)
   enzyme: 2-methylisoborneol synthase [Streptomyces coelicolor], encoded by SCO7700; cofactors: Mg2+
   enzyme: 2-methylisoborneol synthase [Pseudanabaena limnetica], encoded by HQ630883 (E9NH28)

Genes (4): SCO7701, HQ630882, SCO7700, HQ630883

Identifier: PWY-7087
Pathway class: Terpenoid Biosynthesis
Expected taxonomic range: Myxococcales; Cyanobacteriota; Actinobacteria
